Organism: Homo sapiens

Regulation collected from pathway and interaction resources:
FOXP3 (Forkhead box protein P3) regulates transcription of [this gene product] [HTRIdb; PMID 20554955]

Intercellular roles and location: intracellular, transmembrane, transmembrane predicted

Target: OTULINL
Identifier: Q9NUU6
Protein name: Inactive ubiquitin thioesterase OTULINL